Other reactions (part 22 of 36)

ModelSEED model template for mycobacteria. Each reaction is followed by the functional roles that bring it into a model.

NADH + O2 + 4alpha-formyl-ergosta-7,24(241)-dien-3beta-ol + FERRICYTOCHROME-B5 <=> H2O + NAD + 4alpha-carboxy-ergosta-7,24(241)-dien-3beta-ol + FERROCYTOCHROME-B5 (rxn22243; gapfilling)
NAD + 4alpha-carboxy-ergosta-7,24(241)-dien-3beta-ol => NADH + CO2 + episterone (rxn22244; gapfilling)
NADPH + H+ + episterone <=> NADP + Episterol (rxn22245; gapfilling)
NADH + O2 + H+ + 24-Ethylidene lophenol + FERRICYTOCHROME-B5 <=> H2O + NAD + 4alpha-hydroxymethyl-stigmasta-7,24(241)-dien-3beta-ol + FERROCYTOCHROME-B5 (rxn22246; gapfilling)
NADH + O2 + H+ + 4alpha-hydroxymethyl-stigmasta-7,24(241)-dien-3beta-ol + FERRICYTOCHROME-B5 <=> 2 H2O + NAD + 4alpha-formyl-stigmasta-7,24(241)-dien-3beta-ol + FERROCYTOCHROME-B5 (rxn22247; gapfilling)
NADH + O2 + 4alpha-formyl-stigmasta-7,24(241)-dien-3beta-ol + FERRICYTOCHROME-B5 <=> H2O + NAD + 4alpha-carboxy-stigmasta-7,24(241)-dien-3beta-ol + FERROCYTOCHROME-B5 (rxn22248; gapfilling)
NAD + 4alpha-carboxy-stigmasta-7,24(241)-dien-3beta-ol => NADH + CO2 + 5alpha-stigmasta-7,Z-24(28)-dien-3-one (rxn22249; gapfilling)
NADPH + H+ + 5alpha-stigmasta-7,Z-24(28)-dien-3-one <=> NADP + avenasterol (rxn22250; gapfilling)
Thiols <=> Perthiols (rxn22251; gapfilling)
DsrEFH-Complexes + Perthiols <=> DsrEFH-Persulfides + Thiols (rxn22252; gapfilling)
DsrC-sulfur-carrier-proteins + DsrEFH-Persulfides <=> DsrC-persulfides + DsrEFH-Complexes (rxn22253; gapfilling)
3 H2O + DsrC-persulfides <=> 7 H+ + Sulfite + DsrC-disulfide-form (rxn22254; gapfilling)
Sulfate + 3 H+ + 2 e- <=> H2O + H2S2O3 (rxn22255; gapfilling)
NADH + O2 + 4alpha-formyl,4beta,14alpha-dimethyl-9beta,19-cyclo-5alpha-cholest-24-en-3beta-ol + FERRICYTOCHROME-B5 <=> H2O + NAD + 4alpha-carboxy,4beta,14alpha-dimethyl-9beta,19-cyclo-5alpha-cholest-24-en-3beta-ol + FERROCYTOCHROME-B5 (rxn22258; gapfilling)
NAD + 4alpha-carboxy,4beta,14alpha-dimethyl-9beta,19-cyclo-5alpha-cholest-24-en-3beta-ol => NADH + CO2 + 4alpha,14alpha-dimethyl-9beta,19-cyclo-5alpha-cholest-24-en-3-one (rxn22259; gapfilling)
H2S2O3 + 2 Cytochromes-C-Oxidized + SoxZY-Proteins <=> 2 Cytochromes-C-Reduced + SoxZY-Thiocysteine-Sulfate (rxn22260; gapfilling)
H2O + SoxZY-Thiocysteine-Sulfate <=> Sulfate + SoxZY-S-Thiocysteine (rxn22262; gapfilling)
3 H2O + 6 Cytochromes-C-Oxidized + SoxZY-S-Thiocysteine <=> 6 Cytochromes-C-Reduced + SoxZY-Thiocysteine-Sulfate (rxn22264; gapfilling)
H2O + SoxZY-Thiocysteine-Sulfate <=> Sulfate + SoxZY-Proteins (rxn22266; gapfilling)
SoxZY-S-Thiocysteine <=> SoxZY-Proteins (rxn22268; gapfilling)
NADH + O2 + H+ + 24-dehydrolophenol + FERRICYTOCHROME-B5 <=> H2O + NAD + 4alpha-hydroxymethyl-5alpha-cholesta-7,24-dien-3beta-ol + FERROCYTOCHROME-B5 (rxn22269; gapfilling)
NADH + O2 + H+ + 4alpha-hydroxymethyl-5alpha-cholesta-7,24-dien-3beta-ol + FERRICYTOCHROME-B5 <=> 2 H2O + NAD + 4alpha-formyl-5alpha-cholesta-7,24-dien-3beta-ol + FERROCYTOCHROME-B5 (rxn22270; gapfilling)
NADH + O2 + 4alpha-formyl-5alpha-cholesta-7,24-dien-3beta-ol + FERRICYTOCHROME-B5 <=> H2O + NAD + 4alpha-carboxy-5alpha-cholesta-7,24-dien-3beta-ol + FERROCYTOCHROME-B5 (rxn22271; gapfilling)
NAD + 4alpha-carboxy-5alpha-cholesta-7,24-dien-3beta-ol => NADH + CO2 + 5alpha-cholesta-7,24-dien-3-one (rxn22272; gapfilling)
Isopentenyldiphosphate + (2Z,6E)-Farnesyl diphosphate <=> PPi + Mono-trans-poly-cis-polyprenyl-PP (rxn22273; gapfilling)
Isopentenyldiphosphate + Farnesyldiphosphate <=> PPi + Di-trans-poly-cis-polyprenyl-PP (rxn22275; gapfilling)
Isopentenyldiphosphate + Neryl diphosphate => PPi + (2Z,6Z)-Farnesyl diphosphate (rxn22282; gapfilling)
Lycopene + Acceptor <=> 3,4-Dehydrolycopene + Donor-H2 (rxn22283; gapfilling)
H2O + 5 NADPH + Acetyl-CoA + 3 H+ + 9 Malonyl-CoA => 5 NADP + 10 CoA + 9 CO2 + 3,5,7,9,11,13,15,17,19-nonaoxoicosanoate (rxn22284; gapfilling)
3 H+ + 3,5,7,9,11,13,15,17,19-nonaoxoicosanoate => 3 H2O + CO2 + UWM6 (rxn22286; gapfilling)
O2 + UWM6 => 2 H2O + Rabelomycin (rxn22287; gapfilling)
O2 + H+ + 8-methyltetraphene-1,5,6,11,12-pentol <=> H2O2 + Dehydrorabelomycin (rxn22291; gapfilling)
O2 + Dehydrorabelomycin => H+ + 3-(2-formyl-6-hydroxy-4-methylphenyl)-8-hydroxy-1,4-dioxonaphthalene-2-carboxylate (rxn22292; gapfilling)
L-Isoleucine + 3-(2-formyl-6-hydroxy-4-methylphenyl)-8-hydroxy-1,4-dioxonaphthalene-2-carboxylate <=> H2O + CO2 + H+ + Jadomycin A (rxn22293; gapfilling)
Glucose-1-phosphate + Nucleoside-Triphosphates <=> PPi + NDP-alpha-D-glucoses (rxn22294; gapfilling)
NDP-alpha-D-glucoses <=> H2O + NDP-4-dehydro-6-deoxy-D-glucose (rxn22295; gapfilling)
H2O + H+ + NAD-P-OR-NOP + NDP-4-dehydro-26-dideoxy-D-glucose <=> NADH-P-OR-NOP + NDP-4-dehydro-6-deoxy-D-glucose (rxn22296; gapfilling)
Jadomycin A + NDP-L-digitoxose <=> Jadomycin B + Nucleoside-Diphosphates (rxn22300; gapfilling)
3,4-Dehydrolycopene => apo-4'-lycopenal (rxn22301; gapfilling)
H2O + apo-4'-lycopenal + NAD-P-OR-NOP <=> NADPH + H+ + apo-4'-lycopenoate (rxn22302; gapfilling)
apo-4'-lycopenoate => Neurosporaxanthin (rxn22304; gapfilling)
ATP + 1,2-dihydroxyethylphosphonate => ADP + H+ + 1-hydroxy-2-phosphorylethylphosphonate (rxn22309; gapfilling)
O2 + 2-Oxoglutarate + 2-Hydroxyethylphosphonate => CO2 + Succinate + 1,2-dihydroxyethylphosphonate (rxn22310; gapfilling)
2-Oxoglutarate + 1-amino-2-phosphorylethylphosphonate <=> L-Glutamate + H+ + 1-keto-2-phosphorylethylphosphonate (rxn22312; gapfilling)
1-amino-2-phosphorylethylphosphonate + Charged-LEU-tRNAs <=> Phosphate + H+ + [1-(2-amino-4-methylpentanamido)ethenyl]phosphonate + LEU-tRNAs (rxn22313; gapfilling)
H+ + [1-(2-amino-4-methylpentanamido)ethenyl]phosphonate + Charged-GLY-tRNAs <=> desmethyl dehydrophos + GLY-tRNAs (rxn22314; gapfilling)
S-Adenosyl-L-methionine + desmethyl dehydrophos => S-Adenosyl-homocysteine + H+ + A53868 (rxn22315; gapfilling)
APS + Red-Thioredoxin => AMP + H+ + Sulfite + Ox-Thioredoxin (rxn22316; gapfilling)
2 Acceptor + (1R)-1,2,10,10a-tetrahydrophenazine-1-carboxylate <=> phenazine-1-carboxylic acid + 2 Donor-H2 (rxn22317; gapfilling)
O2 + H+ + (1R,6R)-1,2,5,5a,6,7-hexahydrophenazine-1,6-dicarboxylate => CO2 + H2O2 + (1R)-1,2,10,10a-tetrahydrophenazine-1-carboxylate (rxn22318; gapfilling)
benzylglucosinolate aglycone <=> Sulfate + S + Benzyl cyanide (rxn22321; gapfilling)
benzylglucosinolate aglycone => Sulfate + Benzyl thiocyanate (rxn22322; gapfilling)
benzylglucosinolate aglycone <=> Sulfate + Benzyl isothiocyanate (rxn22323; gapfilling)
GDP-mannose + 2-O-(alpha-D-Glucopyranosyl)-3-phospho-D-glycerate <=> GDP + H+ + 2-[2-O-(alpha-D-mannopyranosyl)-alpha-D-glucopyranosyl]-3-phospho-D-glycerate (rxn22324; gapfilling)
2-amino-3-[4-(4-hydroxy-3-iodophenoxy)-3-iodophenyl]propanoic acid + Donor-H2 <=> H+ + I- + Acceptor + 3'-T1 (rxn22328; gapfilling)
3'-T1 + Donor-H2 <=> H+ + I- + Acceptor + 4-(4-hydroxyphenoxy)-L-phenylalanine (rxn22330; gapfilling)
3-Phosphoglycerate + GDP-glucose <=> GDP + H+ + 2-O-(alpha-D-Glucopyranosyl)-3-phospho-D-glycerate (rxn22339; gapfilling)
H2O + 2-[2-O-(alpha-D-mannopyranosyl)-alpha-D-glucopyranosyl]-3-phospho-D-glycerate <=> Phosphate + 2-[2-O-(alpha-D-mannopyranosyl)-alpha-D-glucopyranosyl]-D-glycerate (rxn22340; gapfilling)
GDP-mannose + 2-O-(alpha-D-Glucopyranosyl)-D-glycerate <=> GDP + H+ + 2-[2-O-(alpha-D-mannopyranosyl)-alpha-D-glucopyranosyl]-D-glycerate (rxn22341; gapfilling)
3-Phosphoglycerate + UDP-GLUCOSE <=> UDP + H+ + 2-O-(alpha-D-Glucopyranosyl)-3-phospho-D-glycerate (rxn22342; gapfilling)
ATP + UDP-N-acetylmuramoyl-L-alanyl-D-glutamate + D-Lysine => ADP + Phosphate + H+ + UDP-N-acetylmuramoyl-L-alanyl-gamma-D-glutamyl-D-lysine (rxn22343; gapfilling)
H2O + ADP-ribose 1'',2''-phosphate => H+ + ADP ribose 1''-phosphate (rxn22364; gapfilling)
ATP + Pre-tRNA-3-prime-half-molecules + Pre-tRNA-5-prime-half-molecules <=> PPi + AMP + 2-phospho-ligated-tRNA (rxn22366; gapfilling)
3-Indoleacetaldoxime <=> (Z)-3-indoleacetaldoxime (rxn22370; gapfilling)
(Z)-Phenylacetaldehyde oxime => N-Benzylformamide (rxn22371; gapfilling)
Fe+2 + Oxidized-Rusticyanins <=> Fe+3 + Reduced-Rusticyanins (rxn22373; gapfilling)
Cytochromes-C552-Ox + Reduced-Rusticyanins <=> Cytochromes-C552-Red + Oxidized-Rusticyanins (rxn22374; gapfilling)
Oxalate + Oxidized-ferredoxins => 2 CO2 + Reduced-ferredoxins (rxn22375; gapfilling)
L-xylo-3-hexulose + Donor-H2 <=> Sorbitol + Acceptor (rxn22378; gapfilling)
L-xylo-3-hexulose + Donor-H2 <=> 2 H+ + L-Sorbose + Acceptor (rxn22380; gapfilling)
Squalene 2,3-oxide => multiflorenol (rxn22389; gapfilling)
tRNAs-containing-epoxy-quenosine <=> tRNAs-with-queuosine (rxn22390; gapfilling)
H+ + 2,5-diketo-D-gluconate + NADH-P-OR-NOP <=> L-Sorbosonate + NAD-P-OR-NOP (rxn22391; gapfilling)
H+ + L-Sorbosonate + NADH-P-OR-NOP <=> L-Idonate + NAD-P-OR-NOP (rxn22393; gapfilling)
H2O + L-Ascorbate => L-Sorbosonate (rxn22394; gapfilling)
5-Dehydrogluconate <=> Glycolaldehyde + L-threo-tetruronate (rxn22395; gapfilling)
L-threo-tetruronate => Tartrate (rxn22396; gapfilling)
H2O + Nitrous oxide + NAD-P-OR-NOP <=> H+ + 2 NO + NADH-P-OR-NOP (rxn22397; gapfilling)
UDP-galactose + N-acetyl-beta-D-galactosaminyl-(1-3)-beta-D-galactosyl-(1-4)-beta-D-glucosyl-(1&harr,1)-ceramide <=> UDP + H+ + beta-D-galactosyl-(1,4)-N-acetyl-D-galactosaminyl-(1-3)-beta-D-galactosyl-1,4-D-glucosyl-(1&harr,1)-ceramide (rxn22398; gapfilling)
UDP-galactose + Glucosyl-Cermaides <=> UDP + H+ + Lactosyl-Ceramides (rxn22401; gapfilling)
Cholesterol + UDP-GLUCOSE <=> UDP + H+ + Cholesteryl-beta-D-glucoside (rxn22416; gapfilling)
2 NO + Menaquinols <=> H2O + Nitrous oxide + Menaquinones (rxn22424; gapfilling)
2 H+ + Nitrous oxide + 2 Cytochromes-C-Reduced => H2O + N2 + 2 Cytochromes-C-Oxidized (rxn22446; gapfilling)
NADP + 3-Dehydroshikimate <=> NADPH + H+ + 3,5-didehydroshikimate (rxn22448; gapfilling)
2 NADPH + O2 + Vernolic acid => H2O + 2 NADP + 9,10-12,13-Diepoxyoctadecanoate (rxn22452; gapfilling)
2 NADPH + O2 + Linolenate => H2O + 2 NADP + 9,10-epoxyoctadeca-12,15-dienoate (rxn22454; gapfilling)
2 NADPH + O2 + Linolenate => H2O + 2 NADP + 12,13-epoxyoctadeca-9,15-dienoate (rxn22456; gapfilling)
2 NADPH + O2 + Linolenate => H2O + 2 NADP + 15,16-epoxyoctadeca-9,12-dienoate (rxn22458; gapfilling)
H2O + 15,16-epoxyoctadeca-9,12-dienoate <=> 15,16-dihydroxyoctadeca-9,12-dienoate (rxn22460; gapfilling)
H2O + 9,10-epoxyoctadeca-12,15-dienoate <=> 9,10-dihydroxyoctadeca-12,15-dienoate (rxn22461; gapfilling)
H2O + 12,13-epoxyoctadeca-9,15-dienoate <=> 12,13-dihydroxyoctadeca-9,15-dienoate (rxn22462; gapfilling)
2 NADPH + O2 + Oleate => H2O + 2 NADP + cis-9,10-Epoxystearic acid (rxn22463; gapfilling)
7-Cyano-7-deazaguanine + Guanine15-in-tRNA-with-GUN-anticodon <=> Guanine + tRNA-PreQ0 (rxn22465; gapfilling)
H2O + L-Glutamine + tRNA-PreQ0 <=> L-Glutamate + tRNA-archaeosine (rxn22466; gapfilling)
L-Rhamnose <=> L-Rhamnofuranose (rxn22467; gapfilling)
PRPP + 7-Cyano-7-deazaguanine => PPi + 5-phospho-alpha-D-ribose-1-preQ0 (rxn22468; gapfilling)
GTP + L-Aspartate + [(1R,2R,3S,4S)-4-{5-cyano-4-oxo-3H-pyrrolo[2,3-d]pyrimidin-7-yl}-2,3-dihydroxycyclopentyl]methyl phosphate => Phosphate + GDP + H+ + 2-({5-cyano-7-[(1S,2S,3R,4R)-2,3-dihydroxy-4-[(phosphonatooxy)methyl]cyclopentyl]-3H,4H-pyrrolo[2,3-d]pyrimidin-4-yl}amino)butanedioate (rxn22470; gapfilling)
2-({5-cyano-7-[(1S,2S,3R,4R)-2,3-dihydroxy-4-[(phosphonatooxy)methyl]cyclopentyl]-3H,4H-pyrrolo[2,3-d]pyrimidin-4-yl}amino)butanedioate <=> Fumarate + toyocamycin phosphate (rxn22471; gapfilling)
H2O + toyocamycin phosphate <=> Phosphate + ahygroscopin-B (rxn22472; gapfilling)
2 NADPH + O2 + Docosanoate => H2O + 2 NADP + 22-Hydroxydocosanoate (rxn22473; gapfilling)
NADP + 22-Hydroxydocosanoate <=> NADPH + H+ + 22-Oxo-docosanoate (rxn22476; gapfilling)
H2O + NADP + 22-Oxo-docosanoate <=> NADPH + 2 H+ + Docosanedioate (rxn22477; gapfilling)
NADP + L-Rhamnofuranose <=> NADPH + H+ + L-Rhamno-1,4-lactone (rxn22478; gapfilling)
H2O + 2 NADPH + ahygroscopin-B => 2 NADP + 2 H+ + 7-deazaadenosine-7-carboxamide (rxn22479; gapfilling)
S-Adenosyl-L-methionine + 2-heptaprenyl-6-hydroxyphenol <=> S-Adenosyl-homocysteine + H+ + 2-methoxy-6-(all-trans-heptaprenyl)phenol (rxn22481; gapfilling)
S-Adenosyl-L-methionine + 2-decaprenyl-6-hydroxyphenol <=> S-Adenosyl-homocysteine + H+ + 2-methoxy-6-(all-trans-decaprenyl)phenol (rxn22482; gapfilling)
S-Adenosyl-L-methionine + 2-nonaprenyl-6-hydroxyphenol <=> S-Adenosyl-homocysteine + H+ + 2-methoxy-6-(all-trans-nonaprenyl)phenol (rxn22483; gapfilling)
ATP + CoA + ABEE <=> ADP + Phosphate + PABA -CoA (rxn22484; gapfilling)
Succinyl-CoA + Mesaconate <=> Succinate + Mesaconyl-CoA (rxn22497; gapfilling)
H2O + Rhamnogalacturonans-I <=> L-Rhamnose-rhamnogalacturonan + Rhamnogalacturonan-D-galacturonate (rxn22498; gapfilling)
H2O + Rhamnogalacturonans-I <=> Delta-GalA-rhamnogalacturonan + Rhamnogalacturonan-L-Rhamnose (rxn22499; gapfilling)
H2O + 2-O-(4-deoxy-beta-L-threo-hex-4-enopyranuronosyl)-alpha-L-rhamnopyranose <=> alpha-L-Rhamnose + 5-keto-4-deoxyuronate (rxn22501; gapfilling)
H2O + D-galacturonate-rhamnogalacturonan <=> galacturonate + L-Rhamnose-rhamnogalacturonan (rxn22502; gapfilling)
H2O + L-Rhamnose-rhamnogalacturonan <=> beta-L-Rhamnose + D-galacturonate-rhamnogalacturonan (rxn22503; gapfilling)
H2O + 4-Deoxy-beta-D-gluc-4-enuronosyl-(1,3)-N-acetyl-D-galactosamine 6-sulfate <=> N-Acetyl-D-galactosamine 6-sulfate + 5-keto-4-deoxyuronate (rxn22504; gapfilling)
H2O + 4-Deoxy-beta-D-gluc-4-enuronosyl-(1,3)-N-acetyl-D-galactosamine <=> N-Acetyl-beta-D-galactosamine + 5-keto-4-deoxyuronate (rxn22505; gapfilling)
Starch <=> Cyclodextrins (rxn22506; gapfilling)
2 NADPH + HYDROXYLATED-TETRAKETIDE-PYRONE <=> 2 NADP + POLY-HYDROXYLATED-TETRAKETIDE-PYRONE (rxn22508; gapfilling)
3 H+ + 3 Malonyl-CoA + HYDROXY-ACYL-COA <=> 4 CoA + 3 CO2 + HYDROXYLATED-TETRAKETIDE-PYRONE (rxn22509; gapfilling)
ATP + CoA + IN-CHAIN-HYDROXY-FATTY-ACID <=> PPi + AMP + HYDROXY-ACYL-COA (rxn22510; gapfilling)
ATP + CoA + OMEGA-HYDROXY-FATTY-ACID <=> PPi + AMP + HYDROXY-ACYL-COA (rxn22511; gapfilling)
2 NADPH + O2 + Fatty-Acids <=> H2O + 2 NADP + IN-CHAIN-HYDROXY-FATTY-ACID (rxn22512; gapfilling)
H2O + H+ + Maltodextrins <=> Maltose + alpha-D-Glucose (rxn22513; gapfilling)
S-Adenosyl-L-methionine + Thiocyanate => S-Adenosyl-homocysteine + methyl thiocyanate (rxn22514; gapfilling)
H2O + Starch <=> Maltose + D-Glucose + Maltodextrins (rxn22515; gapfilling)
alpha-D-Glucose => Maltose (rxn22517; gapfilling)
2 H2O + CTP => 2 Phosphate + CMP + 2 H+ (rxn22519; gapfilling)
H2O + ATP + Maltodextrins <=> Phosphate + AMP + 6-Phosphogluco-Maltodextrins (rxn22520; gapfilling)
H2O + ATP + 6-Phosphogluco-Maltodextrins <=> Phosphate + AMP + Poly-6-Phosphogluco-Maltodextrins (rxn22522; gapfilling)
Indoleacetate <=> Indole-3-carboxylate (rxn22529; gapfilling)
L-Ascorbate + indol-3-ylmethylisothiocyanate <=> Thiocyanate + ascorbigen (rxn22530; gapfilling)
4-O-Methyl-myo-inositol <=> D-Pinitol (rxn22531; gapfilling)
NADPH + O2 + H+ + ABEE => H2O + NADP + 4-hydroxylaminobenzoate (rxn22533; gapfilling)
O2 + 4-hydroxylaminobenzoate <=> H2O + 4-Nitrobenzoic acid (rxn22534; gapfilling)
NAD + 2 H2 + 2 Oxidized-ferredoxins => NADH + 3 H+ + 2 Reduced-ferredoxins (rxn22535; gapfilling)
O2 + Methane + Reduced-Quinones <=> H2O + Methanol + Quinones (rxn22537; gapfilling)
Ureidoglycine + 2-Oxo-carboxylates <=> Oxalurate + L-Amino-Acids (rxn22630; gapfilling)
2 H2O + 4,4'-Diapolycopenedial + 2 Acceptor <=> 2 H+ + 4,4'-diapolycopen-4,4'-dioic acid + 2 Donor-H2 (rxn22632; gapfilling)
UDP-galactose + Ceramidetrihexoside <=> UDP + H+ + Lactotetraosylceramides (rxn22636; gapfilling)
GTP + H+ + D-Glucosamine1-phosphate <=> PPi + GDP-D-glucosamine (rxn22641; gapfilling)
Acetyl-CoA + GDP-D-glucosamine => CoA + H+ + GDP-N-acetyl-D-glucosamine (rxn22642; gapfilling)
NAD + H+ + GDP-N-acetyl-D-glucosamine <=> H2O + NADH + GDP-2-acetamido-2,6-dideoxy-alpha-D-xylo-hexos-4-ulose (rxn22643; gapfilling)
L-Glutamate + GDP-2-acetamido-2,6-dideoxy-alpha-D-xylo-hexos-4-ulose <=> 2-Oxoglutarate + GDP-4-amino-4,6-dideoxy-alpha-D-N-acetylglucosamine (rxn22644; gapfilling)
Acetyl-CoA + GDP-4-amino-4,6-dideoxy-alpha-D-N-acetylglucosamine => CoA + H+ + GDP-2,4-diacetamido-2,4,6-trideoxy-alpha-D-glucopyranose (rxn22645; gapfilling)
H2O + GDP-2,4-diacetamido-2,4,6-trideoxy-alpha-D-glucopyranose => GDP + H+ + 2,4-diacetamido-2,4,6-trideoxy-D-mannopyranose (rxn22646; gapfilling)
(Z)-4-Hydroxyphenylacetaldehyde-oxime => H2O + 4-Hydroxybenzyl cyanide (rxn22651; gapfilling)
9,9'-Di-cis-zeta-carotene + 2 ETR-Quinones <=> 7,9,7',9'-Tetra-cis-lycopene + 2 ETR-Quinols (rxn22652; gapfilling)
15-cis-Phytoene + 3 Acceptor <=> Neurosporene + 3 Donor-H2 (rxn22686; gapfilling)
UDP-galactose + D-Galactosyl-12-diacyl-glycerols <=> UDP + H+ + Galactosyl-galactosyl-diacyl-glycerols (rxn22687; gapfilling)
UDP-galactose + 1-(9Z-octadecenoyl)-2-hexadecanoyl-3-O-beta-D-galactosyl-sn-glycerol <=> UDP + H+ + 1-18:1-2-16:0-digalactosyldiacylglycerol (rxn22688; gapfilling)
UDP-galactose + 1-(9Z,12Z-octadecadienoyl)-2-(7Z,10Z-hexadecadienoyl)-3-O-beta-D-galactosyl-sn-glycerol <=> UDP + H+ + 1-(9Z,12Z-octadecadienoyl)-2-(7Z,10Z-hexadecadienoyl)-3-O-[alpha-D-galactosyl-(1->6)-O-beta-D-galactosyl]-sn-glycerol (rxn22689; gapfilling)
UDP-galactose + 1-(9Z,12Z,15Z-octadecatrienoyl)-2-(7Z,10Z,13Z-hexadecatrienoyl)-3-O-beta-D-galactosyl-sn-glycerol <=> UDP + H+ + 1-(9Z,12Z,15Z-octadecatrienoyl)-2-(7Z,10Z,13Z-hexadecatrienoyl)-3-O-[alpha-D-galactosyl-(1->6)-O-beta-D-galactosyl]-sn-glycerol (rxn22690; gapfilling)
UDP-galactose + 1-(9Z,12Z-octadecadienoyl)-2-hexadecanoyl-3-O-beta-D-galactosyl-sn-glycerol <=> UDP + H+ + 1-18:2-2-16:0-digalactosyldiacylglycerol (rxn22691; gapfilling)
UDP-galactose + 1-(9Z,12Z,15Z-octadecatrienoyl)-2-hexadecanoyl-3-O-beta-D-galactosyl-sn-glycerol <=> UDP + H+ + 1-18:3-2-16:0-digalactosyldiacylglycerol (rxn22692; gapfilling)
UDP-galactose + 1-(9Z,12Z,15Z-octadecatrienoyl)-2-(7Z-hexadecenoyl)-3-O-beta-D-galactosyl-sn-glycerol <=> UDP + H+ + 1-(9Z,12Z,15Z-octadecatrienoyl)-2-(7Z-hexadecenoyl)-3-O-[alpha-D-galactosyl-(1->6)-O-beta-D-galactosyl]-sn-glycerol (rxn22693; gapfilling)
UDP-galactose + 1-(9Z,12Z,15Z-octadecatrienoyl)-2-(7Z,10Z-hexadecadienoyl)-3-O-beta-D-galactosyl-sn-glycerol <=> UDP + H+ + 1-(9Z,12Z,15Z-octadecatrienoyl)-2-(7Z,10Z-hexadecadienoyl)-3-O-[alpha-D-galactosyl-(1->6)-O-beta-D-galactosyl]-sn-glycerol (rxn22694; gapfilling)
UDP-galactose + 1-(9Z,12Z-octadecadienoyl)-2-(7Z,10Z,13Z-hexadecatrienoyl)-3-O-beta-D-galactosyl-sn-glycerol <=> UDP + H+ + 1-(9Z,12Z-octadecadienoyl)-2-(7Z,10Z,13Z-hexadecatrienoyl)-3-O-[alpha-D-galactosyl-(1->6)-O-beta-D-galactosyl]-sn-glycerol (rxn22695; gapfilling)
UDP-galactose + 1-18:0-2-18:1-monogalactosyldiacylglycerol <=> UDP + H+ + 1-18:0-2-18:1-digalactosyldiacylglycerol (rxn22696; gapfilling)
UDP-galactose + 1-18:0-2-18:2-monogalactosyldiacylglycerol <=> UDP + H+ + 1-18:0-2-18:2-digalactosyldiacylglycerol (rxn22697; gapfilling)
UDP-galactose + 1,2-(9Z-octadecenoyl)-3-O-beta-D-galactosyl-sn-glycerol <=> UDP + H+ + 1,2(9Z-octadecenoyl)-3-O-[alpha-D-galactosyl-(1->6)-O-beta-D-galactosyl]-sn-glycerol (rxn22698; gapfilling)
UDP-galactose + 1-18:0-2-18:3-monogalactosyldiacylglycerol <=> UDP + H+ + 1-18:0-2-18:3-digalactosyldiacylglycerol (rxn22699; gapfilling)
UDP-galactose + 1-(9Z-octadecenoyl)-2-(9Z,12Z-octadecadienoyl)-3-O-beta-D-galactosyl-sn-glycerol <=> UDP + H+ + 1-(9Z-octadecenoyl)-2-(9Z,12Z-octadecadienoyl)-3-O-[alpha-D-galactosyl-(1->6)-O-beta-D-galactosyl]-sn-glycerol (rxn22700; gapfilling)
UDP-galactose + 1-(9Z-octadecenoyl)-2-(9Z,12Z,15Z-octadecatrienoyl)-3-O-beta-D-galactosyl-sn-glycerol <=> UDP + H+ + 1-(9Z-octadecenoyl)-2-(9Z,12Z,15Z-octadecatrienoyl)-3-O-[alpha-D-galactosyl-(1->6)-O-beta-D-galactosyl]-sn-glycerol (rxn22701; gapfilling)
UDP-galactose + 1-20:0-2-18:3-monogalactosyldiacylglycerol <=> UDP + H+ + 1-20:0-2-18:3-digalactosyldiacylglycerol (rxn22702; gapfilling)
UDP-galactose + 1-(11Z-eicosenoyl)-2-(9Z,12Z-octadecadienoyl)-3-O-beta-D-galactosyl-sn-glycerol <=> UDP + H+ + 1-(11Z-eicosenoyl)-2-(9Z,12Z-octadecadienoyl)-3-O-[alpha-D-galactosyl-(1->6)-O-beta-D-galactosyl]-sn-glycerol (rxn22703; gapfilling)
UDP-galactose + 1-(11Z-eicosenoyl)-2-(9Z,12Z,15Z-octadecatrienoyl)-3-O-beta-D-galactosyl-sn-glycerol <=> UDP + H+ + 1-(11Z-eicosenoyl)-2-(9Z,12Z,15Z-octadecatrienoyl)-3-O-[alpha-D-galactosyl-(1->6)-O-beta-D-galactosyl]-sn-glycerol (rxn22704; gapfilling)
UDP-galactose + 1-(11Z,14Z-eicosadienoyl)-2-(9Z,12Z-octadecadienoyl)-3-O-beta-D-galactosyl-sn-glycerol <=> UDP + H+ + 1-(11Z,14Z-eicosadienoyl)-2-(9Z,12Z-octadecadienoyl)-3-O-[alpha-D-galactosyl-(1->6)-O-beta-D-galactosyl]-sn-glycerol (rxn22705; gapfilling)
UDP-galactose + 1-(11Z,14Z-eicosadienoyl)-2-(9Z,12Z,15Z-octadecatrienoyl)-3-O-beta-D-galactosyl-sn-glycerol <=> UDP + H+ + 1-(11Z,14Z-eicosadienoyl)-2-(9Z,12Z,15Z-octadecatrienoyl)-3-O-[alpha-D-galactosyl-(1->6)-O-beta-D-galactosyl]-sn-glycerol (rxn22706; gapfilling)
UDP-galactose + 1-(11Z,14Z,17Z-eicosatrienoyl)-2-(9Z,12Z,15Z-octadecatrienoyl)-3-O-beta-D-galactosyl-sn-glycerol <=> UDP + H+ + 1-(11Z,14Z,17Z-eicosatrienoyl)-2-(9Z,12Z,15Z-octadecatrienoyl)-3-O-[alpha-D-galactosyl-(1->6)-O-beta-D-galactosyl]-sn-glycerol (rxn22707; gapfilling)
H2O + beta-D-glucopyranoside, 2-[[[(1-hydroxy-6-oxo-2-cyclohexen-1-yl)carbonyl]oxy]methyl]phenyl => 2-cyclohexene-1-carboxylic acid, 1-hydroxy-6-oxo-, (2-hydroxyphenyl)methyl ester + Glucose (rxn22709; gapfilling)
O2 + benzyl-6-hydroxy-2-cyclohexene-on-oyl + Donor-H2 <=> H2O + Acceptor + 2-cyclohexene-1-carboxylic acid, 1-hydroxy-6-oxo-, (2-hydroxyphenyl)methyl ester (rxn22710; gapfilling)
H+ + Saligenin + 6-hydroxy-2-cyclohexen-one-carboxylate <=> H2O + 2-cyclohexene-1-carboxylic acid, 1-hydroxy-6-oxo-, (2-hydroxyphenyl)methyl ester (rxn22711; gapfilling)
H+ + Phenylcarbinol + 6-hydroxy-2-cyclohexen-one-carboxylate <=> H2O + benzyl-6-hydroxy-2-cyclohexene-on-oyl (rxn22712; gapfilling)
Salicylaldehyde + Donor-H2 <=> Saligenin + Acceptor (rxn22713; gapfilling)
Benzyl benzoate => benzyl-6-hydroxy-2-cyclohexene-on-oyl (rxn22714; gapfilling)
Phenylcarbinol => Saligenin (rxn22715; gapfilling)
NADPH + O2 + H+ + Benzoate => NADP + 6-hydroxy-2-cyclohexen-one-carboxylate (rxn22716; gapfilling)
NADPH + 2 O2 + 2 H+ + Benzaldehyde => H2O + NADP + 6-hydroxy-2-cyclohexen-one-carboxylate (rxn22717; gapfilling)
2 D-Galactosyl-12-diacyl-glycerols <=> 1,2-Diacyl-sn-glycerol + CPD-10363 (rxn22718; gapfilling)
4,4'-diapolycopen-4,4'-dioic acid <=> 4,4'-diapolycopen-4,4'-dioic acid glycosyl diester (rxn22720; gapfilling)
Benzaldehyde => Salicylaldehyde (rxn22721; gapfilling)
Pyruvate + Aminopentol <=> L-Alanine + (3S,5R,10S,12R,14R,15S,16S)-3,5,10,14,15-pentahydroxy-12,16-dimethylicosan-2-one (rxn22728; gapfilling)
Delta-GalA-rhamnogalacturonan <=> 2-O-(4-deoxy-beta-L-threo-hex-4-enopyranuronosyl)-alpha-L-rhamnopyranose + D-galacturonate-rhamnogalacturonan (rxn22730; gapfilling)
H2O + beta-D-4-Deoxy-delta4-GlcA-(1->4)-beta-D-Glc-(1->4)-alpha-L-Rha-(1->3)-beta-D-Glc <=> 5-keto-4-deoxyuronate + beta-D-Glc-(1->4)-alpha-L-Rha-(1->3)-beta-D-Glc (rxn22732; gapfilling)
Formate + Oxidized-hydrogenase-3 <=> CO2 + 6 H+ + Reduced-hydrogenase-3 (rxn22734; gapfilling)
7 H+ + Reduced-hydrogenase-3 <=> H2 + Oxidized-hydrogenase-3 (rxn22735; gapfilling)
NADPH + H+ + Propenal => NADP + Propanal (rxn22745; gapfilling)
H2O + CELLULOSE <=> Cellotetraose (rxn22748; gapfilling)
NADPH + H+ + (Z)-but-2-enal => NADP + Butanal (rxn22750; gapfilling)
NADPH + H+ + (Z)-but-2-enal <=> NADP + (Z)-2-buten-1-ol (rxn22762; gapfilling)
ATP + 2-trans,6-trans-Farnesol => ADP + H+ + trans,trans-Farnesyl phosphate (rxn22765; gapfilling)
FADH2 + 2,5-Dichlorohydroquinone <=> FAD + 2 H+ + 2,5-DCHQ (rxn22770; gapfilling)
FAD + 5-Chloro-1,2,4-trihydroxybenzene => H+ + FADH2 + 5-chlorohydroxyquinone (rxn22771; gapfilling)
S-Adenosyl-L-methionine + Phosphatase-2A-leucine <=> S-Adenosyl-homocysteine + Phosphatase-2A-leucine-methyl-ester (rxn22773; gapfilling)
H2O + Phosphatase-2A-leucine-methyl-ester <=> H+ + Methanol + Phosphatase-2A-leucine (rxn22776; gapfilling)
Phosphoenolpyruvate + D-Man-beta-(1->4)-GlcA-beta-(1->2)-D-Man-alpha-(1->3)-D-Glc-beta-(1->4)-D-Glc-alpha-1-diphospho-ditrans,octacis-undecaprenol => Phosphate + 4,6-CH3(COO-)C-D-Man-beta-(1->4)-GlcA-beta-(1->2)-D-Man-alpha-(1->3)-D-Glc-beta-(1->4)-D-Glc-alpha-1-diphospho-ditrans,octacis-undecaprenol (rxn22778; gapfilling)
Squalene 2,3-oxide => tirucalla-7,24-diene-3beta-ol (rxn22780; gapfilling)
S-Adenosyl-L-methionine + 1,2-Diacyl-sn-glycerol <=> H+ + 5-Methylthioadenosine + Diacylglycerolhomoserines (rxn22792; gapfilling)
3 S-Adenosyl-L-methionine + Diacylglycerolhomoserines <=> 3 S-Adenosyl-homocysteine + 3 H+ + Diacylglycerol-NNN-trimethylhomoserines (rxn22794; gapfilling)
O2 + 2-Oxoglutarate + Feruloyl-CoA => CO2 + Succinate + 6'-hydroxyferuloyl-CoA (rxn22795; gapfilling)
O2 + 2 Ubiquinols <=> 2 H2O + 2 Ubiquinones (rxn22798; gapfilling)
O2 + 2-Oxoglutarate + Methylated-DNA-Bases <=> CO2 + Succinate + Formaldehyde + H+ + Nucleobases-in-DNA (rxn22814; gapfilling)
H2O + 7,8-dihydroneopterin 2',3'-cyclic phosphate => H+ + Dihydroneopterin phosphate (rxn22815; gapfilling)
H2O + 7,8-dihydroneopterin 2',3'-cyclic phosphate => H+ + 7,8-dihydro-D-neopterin 2'-phosphate (rxn22816; gapfilling)
H2O + 7,8-dihydro-D-neopterin 2'-phosphate <=> Phosphate + Dihydroneopterin (rxn22817; gapfilling)
ATP + CoA + Malonate => PPi + AMP + Malonyl-CoA (rxn22818; gapfilling)
ATP + H+ + Malonate + ACP => PPi + AMP + Malonyl-acyl-carrierprotein- (rxn22819; gapfilling)
2 Malonyl-acyl-carrierprotein- => 2 CO2 + Acetoacetyl-ACP + ACP (rxn22820; gapfilling)
Acetyl-CoA + n-Butanol => CoA + Butyl acetate (rxn22822; gapfilling)
Acetyl-CoA + Ethanol => CoA + Ethyl acetate (rxn22823; gapfilling)
e- + 2 2,2'-azino-bis-(3-ethylbenzothiazoline-6-sulfonate) radical cation <=> 2 H+ + 2 2,2'-azino-bis-(3-ethylbenzothiazoline-6-sulfonate) (rxn22824; gapfilling)
Tyrosol + UDP-GLUCOSE <=> UDP + H+ + Salidroside (rxn22830; gapfilling)
S-Adenosyl-L-methionine + tRNA-Containing-N2-Methylguanine-10 <=> S-Adenosyl-homocysteine + H+ + tRNA-Containing-N2-dimethylguanine-10 (rxn22831; gapfilling)
S-Adenosyl-L-methionine + tRNA-Containing-N2-Methylguanine-26 <=> S-Adenosyl-homocysteine + H+ + tRNA-Containing-N2-dimethylguanine-26 (rxn22834; gapfilling)
S-Adenosyl-L-methionine + tRNA-Containing-N2-Methylgua-26-Gua27 <=> S-Adenosyl-homocysteine + H+ + tRNA-Containing-N2-Dimethylgua-26-Gua27 (rxn22837; gapfilling)
S-Adenosyl-L-methionine + tRNA-Containing-N2-Dimethylgua-26-Gua27 <=> S-Adenosyl-homocysteine + H+ + tRNA-Containing-N2-Dimetgua-26-MeGua27 (rxn22838; gapfilling)
S-Adenosyl-L-methionine + tRNA-Containing-N2-Dimetgua-26-MeGua27 <=> S-Adenosyl-homocysteine + H+ + tRNA-Containing-N2-DiMeGua-26-DiMeGua27 (rxn22839; gapfilling)
2 1,2-Diacyl-sn-glycerol <=> CPD-409 + Triacylglycerols (rxn22841; gapfilling)
1-18:3-2-18:2-phosphatidylcholine <=> 2 H+ + 1,2-(9Z,12Z,15Z-octadecatrienoyl)-sn-glycero-3-phosphocholine (rxn22844; gapfilling)
1-(9Z,12Z-octadecadienoyl)-2-(9Z,12Z,15Z-octadecatrienoyl)-sn-glycero-3-phosphocholine <=> 2 H+ + 1,2-(9Z,12Z,15Z-octadecatrienoyl)-sn-glycero-3-phosphocholine (rxn22845; gapfilling)
1-18:2-2-18:1-phosphatidylcholine <=> 2 H+ + 1,2-(9Z,12Z-octadecadienoyl)-sn-glycero-3-phosphocholine (rxn22848; gapfilling)
1,2-(9Z,12Z-octadecadienoyl)-sn-glycero-3-phosphocholine <=> 2 H+ + 1-18:3-2-18:2-phosphatidylcholine (rxn22849; gapfilling)
1-(9Z-octadecenoyl)-2-(9Z,12Z-octadecadienoyl)-sn-glycero-3-phosphocholine <=> 2 H+ + 1,2-(9Z,12Z-octadecadienoyl)-sn-glycero-3-phosphocholine (rxn22850; gapfilling)
1,2-(9Z,12Z-octadecadienoyl)-sn-glycero-3-phosphocholine <=> 2 H+ + 1-(9Z,12Z-octadecadienoyl)-2-(9Z,12Z,15Z-octadecatrienoyl)-sn-glycero-3-phosphocholine (rxn22851; gapfilling)
1-18:2-2-18:1-phosphatidylcholine <=> 2 H+ + 1-18:3-2-18:1-phosphatidylcholine (rxn22852; gapfilling)
1-18:3-2-18:1-phosphatidylcholine <=> 2 H+ + 1-18:3-2-18:2-phosphatidylcholine (rxn22853; gapfilling)
1-(9Z-octadecenoyl)-2-(9Z,12Z-octadecadienoyl)-sn-glycero-3-phosphocholine <=> 2 H+ + 1-(9Z-octadecenoyl)-2-(9Z,12Z,15Z-octadecatrienoyl)-sn-glycero-3-phosphocholine (rxn22854; gapfilling)
1-(9Z-octadecenoyl)-2-(9Z,12Z,15Z-octadecatrienoyl)-sn-glycero-3-phosphocholine <=> 2 H+ + 1-(9Z,12Z-octadecadienoyl)-2-(9Z,12Z,15Z-octadecatrienoyl)-sn-glycero-3-phosphocholine (rxn22855; gapfilling)
1-16:0-2-18:2-phosphatidylcholine <=> 2 H+ + 1-16:0-2-18:3-phosphatidylcholine (rxn22857; gapfilling)
D-Glucose => Amylotriose (rxn22859; gapfilling)
2 O2 + Lycopene => 2 pseudoionone + 4,9-dimethyldodeca-2,4,6,8,10-pentaene-1,12-dial (rxn22863; gapfilling)
2 O2 + Lycopene => Sulcatone + pseudoionone + (2E,4E,6E,8E,10E,12E,14E)-4,8,13-trimethylhexadeca-2,4,6,8,10,12,14-heptaenedial (rxn22865; gapfilling)
dTDP-4-oxo-2,6-dideoxy-alpha-D-glucose + NAD-P-OR-NOP <=> H+ + dTDP 1-ester with (6R)-5,6-dihydro-4-hydroxy-6-methyl-5-oxo-2H-pyran + NADH-P-OR-NOP (rxn22871; gapfilling)
S-Adenosyl-L-methionine + TDP-N-monodesmethyl-D-forosamine => S-Adenosyl-homocysteine + H+ + dTDP-D-forosamine (rxn22873; gapfilling)
15-cis-Phytoene + 2 Acceptor <=> zeta-Carotene + 2 Donor-H2 (rxn22876; gapfilling)
zeta-Carotene + 2 Acceptor <=> Lycopene + 2 Donor-H2 (rxn22877; gapfilling)
Neurosporene + Acceptor <=> Lycopene + Donor-H2 (rxn22878; gapfilling)
15-cis-Phytoene + 5 Acceptor <=> 3,4-Dehydrolycopene + 5 Donor-H2 (rxn22879; gapfilling)
15-cis-Phytoene + 4 Acceptor <=> Lycopene + 4 Donor-H2 (rxn22880; gapfilling)
H2O + neo-lambda-carrahexaose => neo-lambda-carratetraose + neo-lambda-carrabiose (rxn22896; gapfilling)
Ornithine + (R)-3-Hydroxyacyl-[acyl-carrier protein] <=> ACP + LYSO-ORNITHINE-LIPIDS (rxn22899; gapfilling)
Acyl-[acyl-carrier protein] + LYSO-ORNITHINE-LIPIDS <=> ACP + ORNITHINE-LIPIDS (rxn22900; gapfilling)
H2O + 1,2-Diacyl-sn-glycerol <=> Fatty-Acids + Monoacylglycerols (rxn22902; gapfilling)
H2O + neocarratetraose 4-O-sulfate => 3,6-anhydro-alpha-D-galactopyranosyl-(1->3)-4-O-sulfo-D-galactose + neocarrabiose (rxn22903; gapfilling)
H2O + neocarratetraose 4-O-disulfate => Sulfate + H+ + neocarratetraose 4-O-sulfate (rxn22904; gapfilling)
H2O + CPD-409 <=> Glycerol + Fatty-Acids (rxn22905; gapfilling)
H2O + 2-Acylglycero-Phosphocholines <=> Lecithin + Fatty-Acids (rxn22906; gapfilling)
H2O + 3,6-anhydro-alpha-D-galactopyranosyl-(1->3)-4-O-sulfo-D-galactose => Sulfate + H+ + neocarrabiose (rxn22907; gapfilling)
NADPH + O2 + H+ + Justicidin B => H2O + NADP + Diphyllin (rxn22908; gapfilling)
H2O + Alkylamines + 2 Cytochromes-C550-Ox <=> NH3 + 2 H+ + Aldehydes + 2 Cytochromes-C550-Red (rxn22909; gapfilling)
Reduced riboflavin + NAD-P-OR-NOP <=> H+ + Riboflavin + NADH-P-OR-NOP (rxn22910; gapfilling)
NAD + Secondary-Alcohols <=> NADH + H+ + LONG-CHAIN-KETONE (rxn22912; gapfilling)
NADP + Reduced coenzyme F420 <=> NADPH + H+ + coenzyme F420-2 (rxn22913; gapfilling)
NAD + 7(8)-dihydrojusticidin B => NADH + H+ + Justicidin B (rxn22916; gapfilling)
H2O + H+ + Charged-ASN-tRNAs <=> L-Asparagine + ASN-tRNAs (rxn22923; gapfilling)
H+ + Carboxyadenylated-MPT-synthases + Persulfurated-L-cysteine-desulfurases <=> AMP + L-Cysteine-Desulfurases + Thiocarboxylated-MPT-synthases (rxn22934; gapfilling)
O2 + H+ + 1-Methylxanthine + NADH-P-OR-NOP <=> H2O + Formaldehyde + XAN + NAD-P-OR-NOP (rxn22941; gapfilling)
2 H+ + Acetaldehyde + Cytochromes-C-Reduced => Ethanol + Cytochromes-C-Oxidized (rxn22945; gapfilling)
ATP + GTP + H+ + p-his-tRNAS <=> PPi + AMP + pppGp-his-tRNAs (rxn22954; gapfilling)
GTP + App-his-tRNAs <=> AMP + H+ + pppGp-his-tRNAs (rxn22956; gapfilling)
TPP + Pyruvate-dehydrogenase-acetylDHlipoyl => 2-Hydroxyethyl-ThPP + Pyruvate-dehydrogenase-lipoate (rxn22957; gapfilling)
O2 + H+ + Theophylline + NADH-P-OR-NOP <=> H2O + Formaldehyde + 1-Methylxanthine + NAD-P-OR-NOP (rxn22958; gapfilling)
H2O + NAD + Phosphonoacetaldehyde <=> NADH + 2 H+ + Fosfonet (rxn22959; gapfilling)
Agmatine + S-Adenosylmethioninamine <=> H+ + 5-Methylthioadenosine + N1-aminopropylagmatine (rxn22960; gapfilling)
H2O + N1-aminopropylagmatine => Urea + Spermidine (rxn22961; gapfilling)
trans-2-cis-5-dienoyl-CoA <=> trans-3-cis-5-dienoyl-CoA (rxn22965; gapfilling)
trans-3-cis-5-dienoyl-CoA <=> TETRADEHYDROACYL-COA (rxn22966; gapfilling)
NADPH + TETRADEHYDROACYL-COA <=> NADP + Trans-3-enoyl-CoAs (rxn22968; gapfilling)
H+ + Phosphonoacetaldehyde + Aminated-Amine-Donors <=> Ciliatine + Deaminated-Amine-Donors (rxn22969; gapfilling)
Glycine + gamma-Glu-Cys-gamma-Glu-Cys-beta-Ala => GSH + gamma-L-Glutamyl-L-cysteinyl-beta-alanine (rxn22971; gapfilling)
H2O + S-Substituted-Glutathione <=> Glycine + S-Substituted-Glutamyl-Cysteine (rxn22976; gapfilling)
H2O + S-Substituted-Glutamyl-Cysteine <=> L-Glutamate + S-Substituted-L-Cysteines (rxn22977; gapfilling)
Malonyl-CoA + S-Substituted-L-Cysteines <=> CoA + H+ + N-Malonyl-L-Cysteine-S-Conjugate (rxn22978; gapfilling)
3 O2 + 3 2-Oxoglutarate + L-Arginine + 3 H+ => 3 H2O + 7 CO2 + Succinate + 1-Pyrroline-5-carboxylate + 2 Ethylene + Guanidine (rxn22979; gapfilling)
L-hydroxyarginine => H2O + H+ + 1-Pyrroline-5-carboxylate + Guanidine (rxn22980; gapfilling)
O2 + 2-Oxoglutarate + L-Arginine => CO2 + Succinate + L-hydroxyarginine (rxn22981; gapfilling)
4-methylthio 2-oxobutyrate + Hydrogen oxide => 2 CO2 + MTTL + Ethylene (rxn22982; gapfilling)
H2O2 + H+ + Fe+2 => H2O + Fe+3 + Hydrogen oxide (rxn22983; gapfilling)
2 O2- + 2 Fe+3 => 2 O2 + 2 Fe+2 (rxn22984; gapfilling)
H2O + Chitobiose <=> Acetate + 2-acetamido-4-O-(2-amino-2-deoxy-beta-D-glucopyranosyl)-2-deoxy-D-glucose (rxn22985; gapfilling)
H2O + 2-acetamido-4-O-(2-amino-2-deoxy-beta-D-glucopyranosyl)-2-deoxy-D-glucose <=> N-Acetyl-D-glucosamine + GLUM (rxn22987; gapfilling)
ADP + GLUM => AMP + H+ + D-Glucosamine phosphate (rxn22988; gapfilling)